Pigf, phosphatidylinositol glycan anchor biosynthesis, class F (Mus musculus)
============================================================

Lipid-related gene in the LIPID MAPS Proteome Database (LMP001906). Gene ID 18701. UniProt O09101.

Synonyms: -
Alternate names: phosphatidylinositol-glycan biosynthesis class F protein; PIG-F; phosphatidylinositol glycan, class F
Map Location: 17 E4-E5 17 56.9 cM
Function: Involved in GPI-anchor biosynthesis through the transfer of ethanolamine phosphate to the third mannose of GPI. {ECO:0000269 PubMed:10781593}.
Pathway: Glycolipid biosynthesis; glycosylphosphatidylinositol- anchor biosynthesis.
Similarity: Belongs to the PIGF family. {ECO:0000305}.
Subcellular Location: Endoplasmic reticulum membrane {ECO:0000269 PubMed:10781593}; Multi-pass membrane protein {ECO:0000269 PubMed:10781593}.
Subunit: Forms a complex with PIGG and PIGO. PIGF is required to stabilize PIGG and PIGO. {ECO:0000269 PubMed:10781593}.
KEGG pathways: Glycosylphosphatidylinositol(GPI)-anchor biosynthesis
Reactome pathways: Synthesis of glycosylphosphatidylinositol (GPI)
GO function: phosphotransferase activity, for other substituted phosphate groups (TAS)
GO process: GPI anchor biosynthetic process (IDA)
GO component: endoplasmic reticulum membrane (IDA); integral component of membrane (IEA)
Domains: GPI biosynthesis protein Pig-F